Curated chemical-gene interactions, Comparative Toxicogenomics Database
Organism: Macaca mulatta

The compound results in increased expression of mRNA:
- GRIA2 (PMID 17141476)

Interactions in context:
- the compound binds to and results in decreased activity of DRD3 protein (PMID 10591881)
- [the compound binds to and results in decreased activity of DRD3 protein] which affects the susceptibility to Cocaine (PMID 10591881)

Compound: Haloperidol (MeSH D006220)
